Complement C1 complex
Organism: Homo sapiens
Complex Portal accession: CPX-1920
Assembly: Hetero 22-mer

The first component of the classical serum complement system. In the presence of calcium, the C1q complex (CPX-1919) associates with the C1S-C1R-C1R-C1S tetramer. When C1q binds to an activating target, a conformational change triggers the auto-activation of the associated C1R protease (converting the pro-enzyme into an activated form), which activates C1S. C1S then cleaves the Arg-|-Ala bond in complement component C4 to form C4a and C4b, and the Lys(or Arg)-|-Lys bond in complement component C2 to form C2a and C2b which in turn form C3 convertase complexes C4bC2a-A (CPX-5675) and C4bC2a-B.

Properties: 2xC1R-2xC1S adopts an extended structure in solution in which the two C1R-C1S dimers are linked by a central interaction between the catalytic domains of C1R. Dimer formation is calcium-dependent, with each heterodimer binding a total of six Ca2+, with a single Ca2+ in each domain. It folds to form a more compact structure to bind to the six collagenous stems of the C1q complex.

Gene Ontology: extracellular region (GO:0005576); complement component C1 complex (GO:0005602); serine-type endopeptidase activity (GO:0004252); complement activation, classical pathway (GO:0006958); calcium ion binding (GO:0005509)

Components:
- the complex Complement component C1q complex (CPX-1919), 1 copy
- C1R processed chain (Complement C1r subcomponent, UniProt P00736-PRO_0000027578), 2 copies
- C1R processed chain (Complement C1r subcomponent, UniProt P00736-PRO_0000027579), 2 copies
- C1S processed chain (Complement C1s subcomponent, UniProt P09871-PRO_0000027587), 2 copies
- C1S processed chain (Complement C1s subcomponent, UniProt P09871-PRO_0000027588), 2 copies

All protein subunits: C1QA, C1QB, C1QC, C1R, C1S
Disease: Complement component C1q deficiency (C1QD) [MONDO:0013343]: a disorder caused by impaired activation of the complement classical pathway. It generally leads to severe immune complex disease with features of systemic lupus erythematosus and glomerulonephritis.; Ehlers-Danlos syndrome, periodontal type (EDSPD) [MONDO:0007527]: a form of Ehlers-Danlos syndrome, a connective tissue disorder characterized by hyperextensible skin, atrophic cutaneous scars due to tissue fragility and joint hyperlaxity. EDSPD1 is characterized by the association of typical features of Ehlers-Danlos syndrome with gingival recession and severe early-onset periodontal disease, leading to premature loss of permanent teeth.; Complement component C1s deficiency [MONDO:0013419]: A rare defect resulting in C1 deficiency and impaired activation of the complement classical pathway. C1 deficiency generally leads to severe immune complex disease with features of systemic lupus erythematosus and glomerulonephritis.
EC: 3.4.21.42, 3.4.21.41
Reactome: R-HSA-173584, R-HSA-173615, R-HSA-173617
PDB structures: 2wnv, 1PK6, 2jg8, 2jg9, 2wnu, 4LOR, 6F1C, 2QY0
hu.MAP: huMAP3_04360.1
Evidence: biological system reconstruction evidence based on inference from background scientific knowledge used in manual assertion (ECO:0005547)
References: PMID 6250896, PMID 11527969, PMID 28104818, PMID 29311313, PMID 26489954